MNXR162142: Phospholipase D (14:0/18:2(9Z,12Z)) (phosphatidylcholine)

Reaction: 1-tetradecanoyl-2-9,12-octadecadienoyl-sn-glycerol-3-phosphate (MNXM1093518) + choline (MNXM90) = Phosphatidylcholine(14:0/18:2(9Z,12Z)) (MNXM1093707) + H2O (WATER)
Not balanced or not checked.
Compounds:
- 1-tetradecanoyl-2-9,12-octadecadienoyl-sn-glycerol-3-phosphate (MNXM1093518; biggM:pa140182n6)
- choline (MNXM90; chebi:15354), C5H14NO, charge 1, SMILES C[N+](C)(C)CCO
- Phosphatidylcholine(14:0/18:2(9Z,12Z)) (MNXM1093707; biggM:pc140182n6)
- H2O (WATER; mnx:WATER), H2O, charge 0, SMILES [H]O[H]

The same reaction in each source database:
- BiGG PLDPC_MYRS_LNA_c (Phospholipase D (14:0/18:2(9Z,12Z)) (phosphatidylcholine)): Choline C5H14NO + H+ + 1-tetradecanoyl-2-9,12-octadecadienoyl-sn-glycerol-3-phosphate = H2O H2O + Phosphatidylcholine(14:0/18:2(9Z,12Z))
